Caption: Catalytic cycle of P450 monooxygenases. The peroxide shunt pathway which enables the enzyme to bypass the electron transfer steps is highlighted.
Paper: Selective Oxidations Using a Cytochrome P450 Enzyme Variant Driven with Surrogate Oxygen Donors and Light. Joel H. Z. Lee, et al. Chemistry. 2022 Sep 1;28(49):e202201366. PMC9541349, S1
Pathway figure: Selective Oxidations Using a Cytochrome P450 Enzyme Variant Driven with Surrogate Oxygen Donors and Light
